A compound

Properties:
- Formula: CH4
- Exact mass: 16.0313
- Mol weight: 16.04

Reactions:
- this compound + Oxygen + NADH + H+ <=> Methanol + NAD+ + H2O (R01142, EC 1.14.13.25)
- this compound + Oxygen + NADPH + H+ <=> Methanol + NADP+ + H2O (R01143, EC 1.14.13.25)
- Coenzyme B + 2-(Methylthio)ethanesulfonate <=> Coenzyme M 7-mercaptoheptanoylthreonine-phosphate heterodisulfide + this compound (R04541, EC 2.8.4.1)
- Methylmercury + H+ <=> this compound + Mercury(2+) (R09339, EC 4.99.1.2)
- this compound + Hydroquinone + Oxygen <=> Methanol + Quinone + H2O (R09518, EC 1.14.18.3)
- alpha-D-Ribose 1-methylphosphonate 5-phosphate + S-Adenosyl-L-methionine + Reduced acceptor <=> alpha-D-Ribose 1,2-cyclic phosphate 5-phosphate + this compound + L-Methionine + 5'-Deoxyadenosine + Acceptor (R10204, EC 4.7.1.1)

Pathways:
- Phosphonate and phosphinate metabolism (map00440)
- Methane metabolism (map00680)
- Metabolic pathways (map01100)
- Microbial metabolism in diverse environments (map01120)
- Carbon metabolism (map01200)
- Degradation of aromatic compounds (map01220)
- Protein digestion and absorption (map04974)

Modules:
- Methane oxidation, methanotroph, methane => formaldehyde (M00174)
- Methanogenesis, methanol => this compound (M00356)
- Methanogenesis, acetate => this compound (M00357)
- Methanogenesis, methylamine/dimethylamine/trimethylamine => this compound (M00563)
- Methanogenesis, CO2 => this compound (M00567)

This compound is Methane.
KEGG compound C01438
Also called: CH4

Cross-references:
- CAS: 74-82-8
- PubChem: 4618
- PDB-CCD: 74C[PDBj]
- NIKKAJI: J2.380I
